MNXR161605: Phospholipid: diacylglycerol acyltransferase (14:0/20:5(5Z,8Z,11Z,14Z,17Z)/20:4(5Z,8Z,11Z,14Z))

Reaction: 1,2-Diacyl-sn-glycerol(14:0/20:5(5Z,8Z,11Z,14Z,17Z)) + Phosphatidylethanolamine(16:1(9Z)/20:4(5Z,8Z,11Z,14Z)) = Triacylglycerol (14:0/20:5(5Z,8Z,11Z,14Z,17Z)/20:4(5Z,8Z,11Z,14Z)) + a 1-acyl-sn-glycero-3-phosphoethanolamine (n-C16:1)
Not balanced or not checked.

The same reaction in each source database:
- BiGG PLDAGAT_MYRS_EPA_ARA_PE_11_c (Phospholipid: diacylglycerol acyltransferase (14:0/20:5(5Z,8Z,11Z,14Z,17Z)/20:4(5Z,8Z,11Z,14Z))): 1-Acyl-sn-glycero-3-phosphoethanolamine (n-C16:1) + Triacylglycerol (14:0/20:5(5Z,8Z,11Z,14Z,17Z)/20:4(5Z,8Z,11Z,14Z)) = 1,2-Diacyl-sn-glycerol(14:0/20:5(5Z,8Z,11Z,14Z,17Z)) + Phosphatidylethanolamine(16:1(9Z)/20:4(5Z,8Z,11Z,14Z))
